Pathway figure: Antifracture pathways of potential targets for treating fracture from main active ingredients of Drynariae Rhizoma
Paper: Identified the Synergistic Mechanism of Drynariae Rhizoma for Treating Fracture Based on Network Pharmacology. Haixiong Lin, et al. Evid Based Complement Alternat Med. 2019;2019:7342635. PMC6855049, Figure 6
Text mining of the figure suggests these Homo sapiens genes: TNF, JUND, TRAF6, TAB2, ATF2, GRB2, RAF1, CDC42, SRC, RXRA, GSK3B, MYC, APP

Caption: Antifracture pathways of potential targets for treating fracture from main active ingredients of Drynariae Rhizoma. Note. The arrow (⟶) indicates the promoting effect, the T-arrows (⊣) indicate the inhibition, and the arrows of different colors represent different signaling pathways. The targets of the signaling pathway were marked as light blue, and the potential targets of main active ingredients of DR for treating fracture were marked as dark blue.
